# Sodium/calcium exchanger 1 (gene SLC8A1, UniProt P32418, HMDBP03051, locus 2p23-p22); also called Na(+)/Ca(2+)-exchange protein 1

Organism: Homo sapiens
Location: Cell membrane; Multi-pass membrane protein
General function: Involved in cell communication
Specific function: Rapidly transports Ca(2+) during excitation-contraction coupling. Ca(2+) is extruded from the cell during relaxation so as to prevent overloading of intracellular stores
Domains: Calx-beta (PF03160), Na_Ca_ex (PF01699)

## Pathways
Acebutolol Action Pathway (SMP00296); Alprenolol Action Pathway (SMP00297); Amiodarone Action Pathway (SMP00665); Amlodipine Action Pathway (SMP00376); Arbutamine Action Pathway (SMP00664); Atenolol Action Pathway (SMP00298); Betaxolol Action Pathway (SMP00299); Bevantolol Action Pathway (SMP00668); Bisoprolol Action Pathway (SMP00300); Bopindolol Action Pathway (SMP00657); Bupranolol Action Pathway (SMP00670); Carteolol Action Pathway (SMP00658); Carvedilol Action Pathway (SMP00367); Diltiazem Action Pathway (SMP00359); Disopyramide Action Pathway (SMP00325); Dobutamine Action Pathway (SMP00662); Epinephrine Action Pathway (SMP00661); Esmolol Action Pathway (SMP00301); Felodipine Action Pathway (SMP00377); Flecainide Action Pathway (SMP00331); Fosphenytoin (Antiarrhythmic) Action Pathway (SMP00326); Ibutilide Action Pathway (SMP00332); Isoprenaline Action Pathway (SMP00663); Isradipine Action Pathway (SMP00378); Labetalol Action Pathway (SMP00368); Levobunolol Action Pathway (SMP00666); Lidocaine (Antiarrhythmic) Action Pathway (SMP00328); Metipranolol Action Pathway (SMP00667); Metoprolol Action Pathway (SMP00302); Mexiletine Action Pathway (SMP00329); Muscle/Heart Contraction (SMP00588); Nadolol Action Pathway (SMP00303); Nebivolol Action Pathway (SMP00366); Nifedipine Action Pathway (SMP00379); Nimodipine Action Pathway (SMP00380); Nisoldipine Action Pathway (SMP00381); Nitrendipine Action Pathway (SMP00382); Oxprenolol Action Pathway (SMP00304); Penbutolol Action Pathway (SMP00305); Phenytoin (Antiarrhythmic) Action Pathway (SMP00327); Pindolol Action Pathway (SMP00306); Practolol Action Pathway (SMP00669); Procainamide (Antiarrhythmic) Action Pathway (SMP00324); Propranolol Action Pathway (SMP00307); Quinidine Action Pathway (SMP00323); Sotalol Action Pathway (SMP00660); Timolol Action Pathway (SMP00659); Tocainide Action Pathway (SMP00330); Verapamil Action Pathway (SMP00375)

## Associated metabolites
Calcium; Sodium; alpha-Linolenic acid (PMID 17139284, 17016423, 17059813); Eicosapentaenoic acid (PMID 15358223)

## Gene Ontology
Component: membrane part; integral to membrane; intrinsic to membrane; membrane; cell part
Function: cation transmembrane transporter activity; ion transmembrane transporter activity; substrate-specific transmembrane transporter activity; transmembrane transporter activity; cation:cation antiporter activity; calcium:cation antiporter activity; calcium:sodium antiporter activity; solute:cation antiporter activity; protein binding; binding; transporter activity; heat shock protein binding
Process: ion transport; calcium ion transport; cellular process; divalent metal ion transport; cell communication; establishment of localization; transport; cation transport; transmembrane transport; di-, tri-valent inorganic cation transport

## References
PMID 14702039, PMID 15815621, PMID 1374913, PMID 11241183, PMID 10908415, PMID 8048567, PMID 1476165